tRNAPhe retrograde nuclear import and re-export
GO-CAM causal activity model. Organism: Saccharomyces cerevisiae S288C.
Gene products: CRM1, MEX67, MTR10, SSA2

Activities:
1. nucleocytoplasmic carrier activity, enabled by MTR10 [PMID 9545233]
   occurs in: nuclear periphery [PMID 22842922]
   part of: tRNA import into nucleus [PMID 33074312]

2. tRNA binding, enabled by MEX67 [PMID 29212662]
   occurs in: nucleus [PMID 10684247]
   part of: tRNA re-export from nucleus [PMID 33074312]

3. tRNA binding, enabled by SSA2 [PMID 25853343]
   part of: tRNA import into nucleus [PMID 33074312]

4. activity of CRM1 [PMID 33074312]
   is causally upstream of or within tRNA re-export from nucleus [PMID 33074312]